Reaction: 2,4-dichlorophenol (MNXM2600) + H2O2 (MNXM732620) = Acceptor (MNXM8975) + 2 H2O (WATER)
Not balanced or not checked.
Compounds:
- 2,4-dichlorophenol (MNXM2600; chebi:16738), C6H4Cl2O, charge 0, SMILES OC1=C(Cl)C=C(Cl)C=C1
- H2O2 (MNXM732620; chebi:16240), H2O2, charge 0, SMILES [H]OO[H]
- Acceptor (MNXM8975; keggC:C00028)
- H2O (WATER; mnx:WATER), H2O, charge 0, SMILES [H]O[H]

The same reaction in each source database:
- SABIO-RK: H2O2 + 2,4-Dichlorophenol = 2 H2O + Oxidized donor

Names: lignin peroxidase; peroxidase
EC numbers: 1.11.1.14 (lignin peroxidase); 1.11.1.7 (peroxidase)
Source identifiers: SABIO-RK 6968
MetaNetX MNXR133085
